Cleaved-Angiotensinogen (cpd26736) in ModelSEED biochemistry

Synonyms: a cleaved angiotensinogen

MetaCyc Cleaved-Angiotensinogen

Formed in:
- Angiotensinogens <=> Angiotensin I + Cleaved-Angiotensinogen (rxn18132, EC 3.4.23.15)
- H2O + Angiotensinogens <=> Angiotensin I + Cleaved-Angiotensinogen (rxn43177, EC 3.4.23.15)